Caption: Synthesis pathway for pH-sensitive mPEG-PIVE-Lipid conjugates from heterobifunctional PIVE reagents.
Paper: Acid-Triggered Release via dePEGylation of Fusogenic Liposomes Mediated by Heterobifunctional Phenyl Substituted Vinyl Ethers with Tunable pH-Sensitivity. Hee-Kwon Kim, et al. Bioconjug Chem. ;23(10):2071-2077. PMC3479154, S3
Pathway figure: Synthesis pathway for pH-sensitive mPEG-PIVE-Lipid conjugates from heterobifunctional PIVE reagents
